MNXR156736: Exchange of CysSerMet

Reaction: Cystyl-Seryl-Methionine (MNXM744682) [side 1] = Cystyl-Seryl-Methionine (MNXM744682) [side 2]
Mass and charge balanced. Transport between compartments.
Compounds:
- Cystyl-Seryl-Methionine (MNXM744682; biggM:cyssermet), C11H21N3O5S2, charge 0, SMILES CSCC[C@@H](NC(=O)[C@H](CO)NC(=O)[C@H](N)CS)C(=O)O

The same reaction in each source database:
- BiGG EX_cyssermet_e (Exchange of CysSerMet): Cystyl-Seryl-Methionine [model boundary] = Cystyl-Seryl-Methionine [extracellular]
